BioModels MODEL1112100000: Jönsson2005_WUSCHELexpression_ShootApicalMeristem (part 12 of 29)

Publication: PMID 15961462

This is a Systems Biology Markup Language (SBML) file, generated by MathSBML 2.5.13 (4 May 2006) 13-May-2006 20:05:11.205513. SBML is a form of XML, and most XML files will not display properly in an internet browser. To view the contents of an XML file use the "Page Source" or equivalent button on you browser.

1409. Removal of A in Cell 144: Brusselator Variable A in Cell 144 [Cell 144] => (nothing)
   modifier: Diffusible Wuschel Inhibitor in Cell 144 [Cell 144] (raises the rate)
   rate = A_144 * (beta + d * Y_144)
1410. Removal of A in Cell 145: Brusselator Variable A in Cell 145 [Cell 145] => (nothing)
   modifier: Diffusible Wuschel Inhibitor in Cell 145 [Cell 145] (raises the rate)
   rate = A_145 * (beta + d * Y_145)
1411. Removal of A in Cell 146: Brusselator Variable A in Cell 146 [Cell 146] => (nothing)
   modifier: Diffusible Wuschel Inhibitor in Cell 146 [Cell 146] (raises the rate)
   rate = A_146 * (beta + d * Y_146)
1412. Removal of A in Cell 147: Brusselator Variable A in Cell 147 [Cell 147] => (nothing)
   modifier: Diffusible Wuschel Inhibitor in Cell 147 [Cell 147] (raises the rate)
   rate = A_147 * (beta + d * Y_147)
1413. Removal of A in Cell 148: Brusselator Variable A in Cell 148 [Cell 148] => (nothing)
   modifier: Diffusible Wuschel Inhibitor in Cell 148 [Cell 148] (raises the rate)
   rate = A_148 * (beta + d * Y_148)
1414. Removal of A in Cell 149: Brusselator Variable A in Cell 149 [Cell 149] => (nothing)
   modifier: Diffusible Wuschel Inhibitor in Cell 149 [Cell 149] (raises the rate)
   rate = A_149 * (beta + d * Y_149)
1415. Removal of A in Cell 150: Brusselator Variable A in Cell 150 [Cell 150] => (nothing)
   modifier: Diffusible Wuschel Inhibitor in Cell 150 [Cell 150] (raises the rate)
   rate = A_150 * (beta + d * Y_150)
1416. Removal of A in Cell 151: Brusselator Variable A in Cell 151 [Cell 151] => (nothing)
   modifier: Diffusible Wuschel Inhibitor in Cell 151 [Cell 151] (raises the rate)
   rate = A_151 * (beta + d * Y_151)
1417. Removal of A in Cell 152: Brusselator Variable A in Cell 152 [Cell 152] => (nothing)
   modifier: Diffusible Wuschel Inhibitor in Cell 152 [Cell 152] (raises the rate)
   rate = A_152 * (beta + d * Y_152)
1418. Removal of A in Cell 153: Brusselator Variable A in Cell 153 [Cell 153] => (nothing)
   modifier: Diffusible Wuschel Inhibitor in Cell 153 [Cell 153] (raises the rate)
   rate = A_153 * (beta + d * Y_153)
1419. Removal of A in Cell 154: Brusselator Variable A in Cell 154 [Cell 154] => (nothing)
   modifier: Diffusible Wuschel Inhibitor in Cell 154 [Cell 154] (raises the rate)
   rate = A_154 * (beta + d * Y_154)
1420. Removal of A in Cell 155: Brusselator Variable A in Cell 155 [Cell 155] => (nothing)
   modifier: Diffusible Wuschel Inhibitor in Cell 155 [Cell 155] (raises the rate)
   rate = A_155 * (beta + d * Y_155)
1421. Removal of A in Cell 156: Brusselator Variable A in Cell 156 [Cell 156] => (nothing)
   modifier: Diffusible Wuschel Inhibitor in Cell 156 [Cell 156] (raises the rate)
   rate = A_156 * (beta + d * Y_156)
1422. Removal of A in Cell 157: Brusselator Variable A in Cell 157 [Cell 157] => (nothing)
   modifier: Diffusible Wuschel Inhibitor in Cell 157 [Cell 157] (raises the rate)
   rate = A_157 * (beta + d * Y_157)
1423. Removal of A in Cell 158: Brusselator Variable A in Cell 158 [Cell 158] => (nothing)
   modifier: Diffusible Wuschel Inhibitor in Cell 158 [Cell 158] (raises the rate)
   rate = A_158 * (beta + d * Y_158)
1424. Removal of A in Cell 159: Brusselator Variable A in Cell 159 [Cell 159] => (nothing)
   modifier: Diffusible Wuschel Inhibitor in Cell 159 [Cell 159] (raises the rate)
   rate = A_159 * (beta + d * Y_159)
1425. Removal of A in Cell 160: Brusselator Variable A in Cell 160 [Cell 160] => (nothing)
   modifier: Diffusible Wuschel Inhibitor in Cell 160 [Cell 160] (raises the rate)
   rate = A_160 * (beta + d * Y_160)
1426. Removal of A in Cell 161: Brusselator Variable A in Cell 161 [Cell 161] => (nothing)
   modifier: Diffusible Wuschel Inhibitor in Cell 161 [Cell 161] (raises the rate)
   rate = A_161 * (beta + d * Y_161)
1427. Removal of A in Cell 162: Brusselator Variable A in Cell 162 [Cell 162] => (nothing)
   modifier: Diffusible Wuschel Inhibitor in Cell 162 [Cell 162] (raises the rate)
   rate = A_162 * (beta + d * Y_162)
1428. Removal of A in Cell 163: Brusselator Variable A in Cell 163 [Cell 163] => (nothing)
   modifier: Diffusible Wuschel Inhibitor in Cell 163 [Cell 163] (raises the rate)
   rate = A_163 * (beta + d * Y_163)
1429. Removal of A in Cell 164: Brusselator Variable A in Cell 164 [Cell 164] => (nothing)
   modifier: Diffusible Wuschel Inhibitor in Cell 164 [Cell 164] (raises the rate)
   rate = A_164 * (beta + d * Y_164)
1430. Removal of A in Cell 165: Brusselator Variable A in Cell 165 [Cell 165] => (nothing)
   modifier: Diffusible Wuschel Inhibitor in Cell 165 [Cell 165] (raises the rate)
   rate = A_165 * (beta + d * Y_165)
1431. Removal of A in Cell 166: Brusselator Variable A in Cell 166 [Cell 166] => (nothing)
   modifier: Diffusible Wuschel Inhibitor in Cell 166 [Cell 166] (raises the rate)
   rate = A_166 * (beta + d * Y_166)
1432. Removal of A in Cell 167: Brusselator Variable A in Cell 167 [Cell 167] => (nothing)
   modifier: Diffusible Wuschel Inhibitor in Cell 167 [Cell 167] (raises the rate)
   rate = A_167 * (beta + d * Y_167)
1433. Removal of A in Cell 168: Brusselator Variable A in Cell 168 [Cell 168] => (nothing)
   modifier: Diffusible Wuschel Inhibitor in Cell 168 [Cell 168] (raises the rate)
   rate = A_168 * (beta + d * Y_168)
1434. Removal of A in Cell 169: Brusselator Variable A in Cell 169 [Cell 169] => (nothing)
   modifier: Diffusible Wuschel Inhibitor in Cell 169 [Cell 169] (raises the rate)
   rate = A_169 * (beta + d * Y_169)
1435. Removal of A in Cell 170: Brusselator Variable A in Cell 170 [Cell 170] => (nothing)
   modifier: Diffusible Wuschel Inhibitor in Cell 170 [Cell 170] (raises the rate)
   rate = A_170 * (beta + d * Y_170)
1436. Removal of A in Cell 171: Brusselator Variable A in Cell 171 [Cell 171] => (nothing)
   modifier: Diffusible Wuschel Inhibitor in Cell 171 [Cell 171] (raises the rate)
   rate = A_171 * (beta + d * Y_171)
1437. Removal of A in Cell 172: Brusselator Variable A in Cell 172 [Cell 172] => (nothing)
   modifier: Diffusible Wuschel Inhibitor in Cell 172 [Cell 172] (raises the rate)
   rate = A_172 * (beta + d * Y_172)
1438. Removal of A in Cell 173: Brusselator Variable A in Cell 173 [Cell 173] => (nothing)
   modifier: Diffusible Wuschel Inhibitor in Cell 173 [Cell 173] (raises the rate)
   rate = A_173 * (beta + d * Y_173)
1439. Removal of A in Cell 174: Brusselator Variable A in Cell 174 [Cell 174] => (nothing)
   modifier: Diffusible Wuschel Inhibitor in Cell 174 [Cell 174] (raises the rate)
   rate = A_174 * (beta + d * Y_174)
1440. Removal of A in Cell 175: Brusselator Variable A in Cell 175 [Cell 175] => (nothing)
   modifier: Diffusible Wuschel Inhibitor in Cell 175 [Cell 175] (raises the rate)
   rate = A_175 * (beta + d * Y_175)
1441. Removal of A in Cell 176: Brusselator Variable A in Cell 176 [Cell 176] => (nothing)
   modifier: Diffusible Wuschel Inhibitor in Cell 176 [Cell 176] (raises the rate)
   rate = A_176 * (beta + d * Y_176)
1442. Removal of A in Cell 177: Brusselator Variable A in Cell 177 [Cell 177] => (nothing)
   modifier: Diffusible Wuschel Inhibitor in Cell 177 [Cell 177] (raises the rate)
   rate = A_177 * (beta + d * Y_177)
1443. Removal of A in Cell 178: Brusselator Variable A in Cell 178 [Cell 178] => (nothing)
   modifier: Diffusible Wuschel Inhibitor in Cell 178 [Cell 178] (raises the rate)
   rate = A_178 * (beta + d * Y_178)
1444. Removal of A in Cell 179: Brusselator Variable A in Cell 179 [Cell 179] => (nothing)
   modifier: Diffusible Wuschel Inhibitor in Cell 179 [Cell 179] (raises the rate)
   rate = A_179 * (beta + d * Y_179)
1445. Removal of A in Cell 180: Brusselator Variable A in Cell 180 [Cell 180] => (nothing)
   modifier: Diffusible Wuschel Inhibitor in Cell 180 [Cell 180] (raises the rate)
   rate = A_180 * (beta + d * Y_180)
1446. Removal of A in Cell 181: Brusselator Variable A in Cell 181 [Cell 181] => (nothing)
   modifier: Diffusible Wuschel Inhibitor in Cell 181 [Cell 181] (raises the rate)
   rate = A_181 * (beta + d * Y_181)
1447. Removal of A in Cell 182: Brusselator Variable A in Cell 182 [Cell 182] => (nothing)
   modifier: Diffusible Wuschel Inhibitor in Cell 182 [Cell 182] (raises the rate)
   rate = A_182 * (beta + d * Y_182)
1448. Removal of A in Cell 183: Brusselator Variable A in Cell 183 [Cell 183] => (nothing)
   modifier: Diffusible Wuschel Inhibitor in Cell 183 [Cell 183] (raises the rate)
   rate = A_183 * (beta + d * Y_183)
1449. Removal of A in Cell 184: Brusselator Variable A in Cell 184 [Cell 184] => (nothing)
   modifier: Diffusible Wuschel Inhibitor in Cell 184 [Cell 184] (raises the rate)
   rate = A_184 * (beta + d * Y_184)
1450. Removal of A in Cell 185: Brusselator Variable A in Cell 185 [Cell 185] => (nothing)
   modifier: Diffusible Wuschel Inhibitor in Cell 185 [Cell 185] (raises the rate)
   rate = A_185 * (beta + d * Y_185)
1451. Removal of A in Cell 186: Brusselator Variable A in Cell 186 [Cell 186] => (nothing)
   modifier: Diffusible Wuschel Inhibitor in Cell 186 [Cell 186] (raises the rate)
   rate = A_186 * (beta + d * Y_186)
1452. Removal of A in Cell 187: Brusselator Variable A in Cell 187 [Cell 187] => (nothing)
   modifier: Diffusible Wuschel Inhibitor in Cell 187 [Cell 187] (raises the rate)
   rate = A_187 * (beta + d * Y_187)
1453. Removal of A in Cell 188: Brusselator Variable A in Cell 188 [Cell 188] => (nothing)
   modifier: Diffusible Wuschel Inhibitor in Cell 188 [Cell 188] (raises the rate)
   rate = A_188 * (beta + d * Y_188)
1454. Removal of A in Cell 189: Brusselator Variable A in Cell 189 [Cell 189] => (nothing)
   modifier: Diffusible Wuschel Inhibitor in Cell 189 [Cell 189] (raises the rate)
   rate = A_189 * (beta + d * Y_189)
1455. Removal of A in Cell 190: Brusselator Variable A in Cell 190 [Cell 190] => (nothing)
   modifier: Diffusible Wuschel Inhibitor in Cell 190 [Cell 190] (raises the rate)
   rate = A_190 * (beta + d * Y_190)
1456. Removal of A in Cell 191: Brusselator Variable A in Cell 191 [Cell 191] => (nothing)
   modifier: Diffusible Wuschel Inhibitor in Cell 191 [Cell 191] (raises the rate)
   rate = A_191 * (beta + d * Y_191)
1457. Removal of A in Cell 192: Brusselator Variable A in Cell 192 [Cell 192] => (nothing)
   modifier: Diffusible Wuschel Inhibitor in Cell 192 [Cell 192] (raises the rate)
   rate = A_192 * (beta + d * Y_192)
1458. Removal of A in Cell 193: Brusselator Variable A in Cell 193 [Cell 193] => (nothing)
   modifier: Diffusible Wuschel Inhibitor in Cell 193 [Cell 193] (raises the rate)
   rate = A_193 * (beta + d * Y_193)
1459. Removal of A in Cell 194: Brusselator Variable A in Cell 194 [Cell 194] => (nothing)
   modifier: Diffusible Wuschel Inhibitor in Cell 194 [Cell 194] (raises the rate)
   rate = A_194 * (beta + d * Y_194)
1460. Removal of A in Cell 195: Brusselator Variable A in Cell 195 [Cell 195] => (nothing)
   modifier: Diffusible Wuschel Inhibitor in Cell 195 [Cell 195] (raises the rate)
   rate = A_195 * (beta + d * Y_195)
1461. Removal of A in Cell 196: Brusselator Variable A in Cell 196 [Cell 196] => (nothing)
   modifier: Diffusible Wuschel Inhibitor in Cell 196 [Cell 196] (raises the rate)
   rate = A_196 * (beta + d * Y_196)
1462. Removal of A in Cell 197: Brusselator Variable A in Cell 197 [Cell 197] => (nothing)
   modifier: Diffusible Wuschel Inhibitor in Cell 197 [Cell 197] (raises the rate)
   rate = A_197 * (beta + d * Y_197)
1463. Removal of A in Cell 198: Brusselator Variable A in Cell 198 [Cell 198] => (nothing)
   modifier: Diffusible Wuschel Inhibitor in Cell 198 [Cell 198] (raises the rate)
   rate = A_198 * (beta + d * Y_198)
1464. Removal of A in Cell 199: Brusselator Variable A in Cell 199 [Cell 199] => (nothing)
   modifier: Diffusible Wuschel Inhibitor in Cell 199 [Cell 199] (raises the rate)
   rate = A_199 * (beta + d * Y_199)
1465. Removal of A in Cell 200: Brusselator Variable A in Cell 200 [Cell 200] => (nothing)
   modifier: Diffusible Wuschel Inhibitor in Cell 200 [Cell 200] (raises the rate)
   rate = A_200 * (beta + d * Y_200)
1466. Removal of A in Cell 201: Brusselator Variable A in Cell 201 [Cell 201] => (nothing)
   modifier: Diffusible Wuschel Inhibitor in Cell 201 [Cell 201] (raises the rate)
   rate = A_201 * (beta + d * Y_201)
1467. Removal of A in Cell 202: Brusselator Variable A in Cell 202 [Cell 202] => (nothing)
   modifier: Diffusible Wuschel Inhibitor in Cell 202 [Cell 202] (raises the rate)
   rate = A_202 * (beta + d * Y_202)
1468. Removal of A in Cell 203: Brusselator Variable A in Cell 203 [Cell 203] => (nothing)
   modifier: Diffusible Wuschel Inhibitor in Cell 203 [Cell 203] (raises the rate)
   rate = A_203 * (beta + d * Y_203)
1469. Removal of A in Cell 204: Brusselator Variable A in Cell 204 [Cell 204] => (nothing)
   modifier: Diffusible Wuschel Inhibitor in Cell 204 [Cell 204] (raises the rate)
   rate = A_204 * (beta + d * Y_204)
1470. Removal of A in Cell 205: Brusselator Variable A in Cell 205 [Cell 205] => (nothing)
   modifier: Diffusible Wuschel Inhibitor in Cell 205 [Cell 205] (raises the rate)
   rate = A_205 * (beta + d * Y_205)
1471. Removal of A in Cell 206: Brusselator Variable A in Cell 206 [Cell 206] => (nothing)
   modifier: Diffusible Wuschel Inhibitor in Cell 206 [Cell 206] (raises the rate)
   rate = A_206 * (beta + d * Y_206)
1472. Removal of A in Cell 207: Brusselator Variable A in Cell 207 [Cell 207] => (nothing)
   modifier: Diffusible Wuschel Inhibitor in Cell 207 [Cell 207] (raises the rate)
   rate = A_207 * (beta + d * Y_207)
1473. Removal of A in Cell 208: Brusselator Variable A in Cell 208 [Cell 208] => (nothing)
   modifier: Diffusible Wuschel Inhibitor in Cell 208 [Cell 208] (raises the rate)
   rate = A_208 * (beta + d * Y_208)
1474. Removal of A in Cell 209: Brusselator Variable A in Cell 209 [Cell 209] => (nothing)
   modifier: Diffusible Wuschel Inhibitor in Cell 209 [Cell 209] (raises the rate)
   rate = A_209 * (beta + d * Y_209)
1475. Removal of A in Cell 210: Brusselator Variable A in Cell 210 [Cell 210] => (nothing)
   modifier: Diffusible Wuschel Inhibitor in Cell 210 [Cell 210] (raises the rate)
   rate = A_210 * (beta + d * Y_210)
1476. Removal of A in Cell 211: Brusselator Variable A in Cell 211 [Cell 211] => (nothing)
   modifier: Diffusible Wuschel Inhibitor in Cell 211 [Cell 211] (raises the rate)
   rate = A_211 * (beta + d * Y_211)
1477. Removal of A in Cell 212: Brusselator Variable A in Cell 212 [Cell 212] => (nothing)
   modifier: Diffusible Wuschel Inhibitor in Cell 212 [Cell 212] (raises the rate)
   rate = A_212 * (beta + d * Y_212)
1478. Removal of A in Cell 213: Brusselator Variable A in Cell 213 [Cell 213] => (nothing)
   modifier: Diffusible Wuschel Inhibitor in Cell 213 [Cell 213] (raises the rate)
   rate = A_213 * (beta + d * Y_213)
1479. Removal of A in Cell 214: Brusselator Variable A in Cell 214 [Cell 214] => (nothing)
   modifier: Diffusible Wuschel Inhibitor in Cell 214 [Cell 214] (raises the rate)
   rate = A_214 * (beta + d * Y_214)
1480. Removal of A in Cell 215: Brusselator Variable A in Cell 215 [Cell 215] => (nothing)
   modifier: Diffusible Wuschel Inhibitor in Cell 215 [Cell 215] (raises the rate)
   rate = A_215 * (beta + d * Y_215)
1481. Removal of A in Cell 216: Brusselator Variable A in Cell 216 [Cell 216] => (nothing)
   modifier: Diffusible Wuschel Inhibitor in Cell 216 [Cell 216] (raises the rate)
   rate = A_216 * (beta + d * Y_216)
1482. Removal of A in Cell 217: Brusselator Variable A in Cell 217 [Cell 217] => (nothing)
   modifier: Diffusible Wuschel Inhibitor in Cell 217 [Cell 217] (raises the rate)
   rate = A_217 * (beta + d * Y_217)
1483. Removal of A in Cell 218: Brusselator Variable A in Cell 218 [Cell 218] => (nothing)
   modifier: Diffusible Wuschel Inhibitor in Cell 218 [Cell 218] (raises the rate)
   rate = A_218 * (beta + d * Y_218)
1484. Removal of A in Cell 219: Brusselator Variable A in Cell 219 [Cell 219] => (nothing)
   modifier: Diffusible Wuschel Inhibitor in Cell 219 [Cell 219] (raises the rate)
   rate = A_219 * (beta + d * Y_219)
1485. Removal of A in Cell 220: Brusselator Variable A in Cell 220 [Cell 220] => (nothing)
   modifier: Diffusible Wuschel Inhibitor in Cell 220 [Cell 220] (raises the rate)
   rate = A_220 * (beta + d * Y_220)
1486. Removal of A in Cell 221: Brusselator Variable A in Cell 221 [Cell 221] => (nothing)
   modifier: Diffusible Wuschel Inhibitor in Cell 221 [Cell 221] (raises the rate)
   rate = A_221 * (beta + d * Y_221)
1487. Removal of A in Cell 222: Brusselator Variable A in Cell 222 [Cell 222] => (nothing)
   modifier: Diffusible Wuschel Inhibitor in Cell 222 [Cell 222] (raises the rate)
   rate = A_222 * (beta + d * Y_222)
1488. Removal of A in Cell 223: Brusselator Variable A in Cell 223 [Cell 223] => (nothing)
   modifier: Diffusible Wuschel Inhibitor in Cell 223 [Cell 223] (raises the rate)
   rate = A_223 * (beta + d * Y_223)
1489. Removal of A in Cell 224: Brusselator Variable A in Cell 224 [Cell 224] => (nothing)
   modifier: Diffusible Wuschel Inhibitor in Cell 224 [Cell 224] (raises the rate)
   rate = A_224 * (beta + d * Y_224)
1490. Removal of A in Cell 225: Brusselator Variable A in Cell 225 [Cell 225] => (nothing)
   modifier: Diffusible Wuschel Inhibitor in Cell 225 [Cell 225] (raises the rate)
   rate = A_225 * (beta + d * Y_225)
1491. Removal of A in Cell 226: Brusselator Variable A in Cell 226 [Cell 226] => (nothing)
   modifier: Diffusible Wuschel Inhibitor in Cell 226 [Cell 226] (raises the rate)
   rate = A_226 * (beta + d * Y_226)
1492. Removal of A in Cell 227: Brusselator Variable A in Cell 227 [Cell 227] => (nothing)
   modifier: Diffusible Wuschel Inhibitor in Cell 227 [Cell 227] (raises the rate)
   rate = A_227 * (beta + d * Y_227)
1493. Removal of A in Cell 228: Brusselator Variable A in Cell 228 [Cell 228] => (nothing)
   modifier: Diffusible Wuschel Inhibitor in Cell 228 [Cell 228] (raises the rate)
   rate = A_228 * (beta + d * Y_228)
1494. Removal of A in Cell 229: Brusselator Variable A in Cell 229 [Cell 229] => (nothing)
   modifier: Diffusible Wuschel Inhibitor in Cell 229 [Cell 229] (raises the rate)
   rate = A_229 * (beta + d * Y_229)
1495. Removal of A in Cell 230: Brusselator Variable A in Cell 230 [Cell 230] => (nothing)
   modifier: Diffusible Wuschel Inhibitor in Cell 230 [Cell 230] (raises the rate)
   rate = A_230 * (beta + d * Y_230)
1496. Removal of A in Cell 231: Brusselator Variable A in Cell 231 [Cell 231] => (nothing)
   modifier: Diffusible Wuschel Inhibitor in Cell 231 [Cell 231] (raises the rate)
   rate = A_231 * (beta + d * Y_231)
1497. Removal of A in Cell 232: Brusselator Variable A in Cell 232 [Cell 232] => (nothing)
   modifier: Diffusible Wuschel Inhibitor in Cell 232 [Cell 232] (raises the rate)
   rate = A_232 * (beta + d * Y_232)
1498. Removal of A in Cell 233: Brusselator Variable A in Cell 233 [Cell 233] => (nothing)
   modifier: Diffusible Wuschel Inhibitor in Cell 233 [Cell 233] (raises the rate)
   rate = A_233 * (beta + d * Y_233)
1499. Removal of A in Cell 234: Brusselator Variable A in Cell 234 [Cell 234] => (nothing)
   modifier: Diffusible Wuschel Inhibitor in Cell 234 [Cell 234] (raises the rate)
   rate = A_234 * (beta + d * Y_234)
1500. Removal of A in Cell 235: Brusselator Variable A in Cell 235 [Cell 235] => (nothing)
   modifier: Diffusible Wuschel Inhibitor in Cell 235 [Cell 235] (raises the rate)
   rate = A_235 * (beta + d * Y_235)
1501. Removal of A in Cell 236: Brusselator Variable A in Cell 236 [Cell 236] => (nothing)
   modifier: Diffusible Wuschel Inhibitor in Cell 236 [Cell 236] (raises the rate)
   rate = A_236 * (beta + d * Y_236)
1502. Removal of A in Cell 237: Brusselator Variable A in Cell 237 [Cell 237] => (nothing)
   modifier: Diffusible Wuschel Inhibitor in Cell 237 [Cell 237] (raises the rate)
   rate = A_237 * (beta + d * Y_237)
1503. Removal of A in Cell 238: Brusselator Variable A in Cell 238 [Cell 238] => (nothing)
   modifier: Diffusible Wuschel Inhibitor in Cell 238 [Cell 238] (raises the rate)
   rate = A_238 * (beta + d * Y_238)
1504. Removal of A in Cell 239: Brusselator Variable A in Cell 239 [Cell 239] => (nothing)
   modifier: Diffusible Wuschel Inhibitor in Cell 239 [Cell 239] (raises the rate)
   rate = A_239 * (beta + d * Y_239)
1505. Removal of A in Cell 240: Brusselator Variable A in Cell 240 [Cell 240] => (nothing)
   modifier: Diffusible Wuschel Inhibitor in Cell 240 [Cell 240] (raises the rate)
   rate = A_240 * (beta + d * Y_240)
1506. Removal of A in Cell 241: Brusselator Variable A in Cell 241 [Cell 241] => (nothing)
   modifier: Diffusible Wuschel Inhibitor in Cell 241 [Cell 241] (raises the rate)
   rate = A_241 * (beta + d * Y_241)
1507. Removal of A in Cell 242: Brusselator Variable A in Cell 242 [Cell 242] => (nothing)
   modifier: Diffusible Wuschel Inhibitor in Cell 242 [Cell 242] (raises the rate)
   rate = A_242 * (beta + d * Y_242)
1508. Removal of A in Cell 243: Brusselator Variable A in Cell 243 [Cell 243] => (nothing)
   modifier: Diffusible Wuschel Inhibitor in Cell 243 [Cell 243] (raises the rate)
   rate = A_243 * (beta + d * Y_243)
1509. Removal of A in Cell 244: Brusselator Variable A in Cell 244 [Cell 244] => (nothing)
   modifier: Diffusible Wuschel Inhibitor in Cell 244 [Cell 244] (raises the rate)
   rate = A_244 * (beta + d * Y_244)
1510. Removal of A in Cell 245: Brusselator Variable A in Cell 245 [Cell 245] => (nothing)
   modifier: Diffusible Wuschel Inhibitor in Cell 245 [Cell 245] (raises the rate)
   rate = A_245 * (beta + d * Y_245)
1511. Removal of A in Cell 246: Brusselator Variable A in Cell 246 [Cell 246] => (nothing)
   modifier: Diffusible Wuschel Inhibitor in Cell 246 [Cell 246] (raises the rate)
   rate = A_246 * (beta + d * Y_246)
1512. Removal of A in Cell 247: Brusselator Variable A in Cell 247 [Cell 247] => (nothing)
   modifier: Diffusible Wuschel Inhibitor in Cell 247 [Cell 247] (raises the rate)
   rate = A_247 * (beta + d * Y_247)
1513. Removal of A in Cell 248: Brusselator Variable A in Cell 248 [Cell 248] => (nothing)
   modifier: Diffusible Wuschel Inhibitor in Cell 248 [Cell 248] (raises the rate)
   rate = A_248 * (beta + d * Y_248)
1514. Removal of A in Cell 249: Brusselator Variable A in Cell 249 [Cell 249] => (nothing)
   modifier: Diffusible Wuschel Inhibitor in Cell 249 [Cell 249] (raises the rate)
   rate = A_249 * (beta + d * Y_249)
1515. Removal of A in Cell 250: Brusselator Variable A in Cell 250 [Cell 250] => (nothing)
   modifier: Diffusible Wuschel Inhibitor in Cell 250 [Cell 250] (raises the rate)
   rate = A_250 * (beta + d * Y_250)
1516. Removal of A in Cell 251: Brusselator Variable A in Cell 251 [Cell 251] => (nothing)
   modifier: Diffusible Wuschel Inhibitor in Cell 251 [Cell 251] (raises the rate)
   rate = A_251 * (beta + d * Y_251)
1517. Removal of A in Cell 252: Brusselator Variable A in Cell 252 [Cell 252] => (nothing)
   modifier: Diffusible Wuschel Inhibitor in Cell 252 [Cell 252] (raises the rate)
   rate = A_252 * (beta + d * Y_252)
1518. Removal of A in Cell 253: Brusselator Variable A in Cell 253 [Cell 253] => (nothing)
   modifier: Diffusible Wuschel Inhibitor in Cell 253 [Cell 253] (raises the rate)
   rate = A_253 * (beta + d * Y_253)
1519. Brusselator Conversion of B to A in Cell 1: 2 Brusselator Variable A in Cell 1 [Cell 1] + Brusselator Variable B in Cell 1 [Cell 1] => 3 Brusselator Variable A in Cell 1 [Cell 1]
   rate = A_1^2 * B_1 * c
1520. Brusselator Conversion of B to A in Cell 2: 2 Brusselator Variable A in Cell 2 [Cell 2] + Brusselator Variable B in Cell 2 [Cell 2] => 3 Brusselator Variable A in Cell 2 [Cell 2]
   rate = A_2^2 * B_2 * c
1521. Brusselator Conversion of B to A in Cell 3: 2 Brusselator Variable A in Cell 3 [Cell 3] + Brusselator Variable B in Cell 3 [Cell 3] => 3 Brusselator Variable A in Cell 3 [Cell 3]
   rate = A_3^2 * B_3 * c
1522. Brusselator Conversion of B to A in Cell 4: 2 Brusselator Variable A in Cell 4 [Cell 4] + Brusselator Variable B in Cell 4 [Cell 4] => 3 Brusselator Variable A in Cell 4 [Cell 4]
   rate = A_4^2 * B_4 * c
1523. Brusselator Conversion of B to A in Cell 5: 2 Brusselator Variable A in Cell 5 [Cell 5] + Brusselator Variable B in Cell 5 [Cell 5] => 3 Brusselator Variable A in Cell 5 [Cell 5]
   rate = A_5^2 * B_5 * c
1524. Brusselator Conversion of B to A in Cell 6: 2 Brusselator Variable A in Cell 6 [Cell 6] + Brusselator Variable B in Cell 6 [Cell 6] => 3 Brusselator Variable A in Cell 6 [Cell 6]
   rate = A_6^2 * B_6 * c
1525. Brusselator Conversion of B to A in Cell 7: 2 Brusselator Variable A in Cell 7 [Cell 7] + Brusselator Variable B in Cell 7 [Cell 7] => 3 Brusselator Variable A in Cell 7 [Cell 7]
   rate = A_7^2 * B_7 * c
1526. Brusselator Conversion of B to A in Cell 8: 2 Brusselator Variable A in Cell 8 [Cell 8] + Brusselator Variable B in Cell 8 [Cell 8] => 3 Brusselator Variable A in Cell 8 [Cell 8]
   rate = A_8^2 * B_8 * c
1527. Brusselator Conversion of B to A in Cell 9: 2 Brusselator Variable A in Cell 9 [Cell 9] + Brusselator Variable B in Cell 9 [Cell 9] => 3 Brusselator Variable A in Cell 9 [Cell 9]
   rate = A_9^2 * B_9 * c
1528. Brusselator Conversion of B to A in Cell 10: 2 Brusselator Variable A in Cell 10 [Cell 10] + Brusselator Variable B in Cell 10 [Cell 10] => 3 Brusselator Variable A in Cell 10 [Cell 10]
   rate = A_10^2 * B_10 * c
1529. Brusselator Conversion of B to A in Cell 11: 2 Brusselator Variable A in Cell 11 [Cell 11] + Brusselator Variable B in Cell 11 [Cell 11] => 3 Brusselator Variable A in Cell 11 [Cell 11]
   rate = A_11^2 * B_11 * c
1530. Brusselator Conversion of B to A in Cell 12: 2 Brusselator Variable A in Cell 12 [Cell 12] + Brusselator Variable B in Cell 12 [Cell 12] => 3 Brusselator Variable A in Cell 12 [Cell 12]
   rate = A_12^2 * B_12 * c
1531. Brusselator Conversion of B to A in Cell 13: 2 Brusselator Variable A in Cell 13 [Cell 13] + Brusselator Variable B in Cell 13 [Cell 13] => 3 Brusselator Variable A in Cell 13 [Cell 13]
   rate = A_13^2 * B_13 * c
1532. Brusselator Conversion of B to A in Cell 14: 2 Brusselator Variable A in Cell 14 [Cell 14] + Brusselator Variable B in Cell 14 [Cell 14] => 3 Brusselator Variable A in Cell 14 [Cell 14]
   rate = A_14^2 * B_14 * c
1533. Brusselator Conversion of B to A in Cell 15: 2 Brusselator Variable A in Cell 15 [Cell 15] + Brusselator Variable B in Cell 15 [Cell 15] => 3 Brusselator Variable A in Cell 15 [Cell 15]
   rate = A_15^2 * B_15 * c
1534. Brusselator Conversion of B to A in Cell 16: 2 Brusselator Variable A in Cell 16 [Cell 16] + Brusselator Variable B in Cell 16 [Cell 16] => 3 Brusselator Variable A in Cell 16 [Cell 16]
   rate = A_16^2 * B_16 * c
1535. Brusselator Conversion of B to A in Cell 17: 2 Brusselator Variable A in Cell 17 [Cell 17] + Brusselator Variable B in Cell 17 [Cell 17] => 3 Brusselator Variable A in Cell 17 [Cell 17]
   rate = A_17^2 * B_17 * c
1536. Brusselator Conversion of B to A in Cell 18: 2 Brusselator Variable A in Cell 18 [Cell 18] + Brusselator Variable B in Cell 18 [Cell 18] => 3 Brusselator Variable A in Cell 18 [Cell 18]
   rate = A_18^2 * B_18 * c
1537. Brusselator Conversion of B to A in Cell 19: 2 Brusselator Variable A in Cell 19 [Cell 19] + Brusselator Variable B in Cell 19 [Cell 19] => 3 Brusselator Variable A in Cell 19 [Cell 19]
   rate = A_19^2 * B_19 * c
1538. Brusselator Conversion of B to A in Cell 20: 2 Brusselator Variable A in Cell 20 [Cell 20] + Brusselator Variable B in Cell 20 [Cell 20] => 3 Brusselator Variable A in Cell 20 [Cell 20]
   rate = A_20^2 * B_20 * c
1539. Brusselator Conversion of B to A in Cell 21: 2 Brusselator Variable A in Cell 21 [Cell 21] + Brusselator Variable B in Cell 21 [Cell 21] => 3 Brusselator Variable A in Cell 21 [Cell 21]
   rate = A_21^2 * B_21 * c
1540. Brusselator Conversion of B to A in Cell 22: 2 Brusselator Variable A in Cell 22 [Cell 22] + Brusselator Variable B in Cell 22 [Cell 22] => 3 Brusselator Variable A in Cell 22 [Cell 22]
   rate = A_22^2 * B_22 * c
1541. Brusselator Conversion of B to A in Cell 23: 2 Brusselator Variable A in Cell 23 [Cell 23] + Brusselator Variable B in Cell 23 [Cell 23] => 3 Brusselator Variable A in Cell 23 [Cell 23]
   rate = A_23^2 * B_23 * c
1542. Brusselator Conversion of B to A in Cell 24: 2 Brusselator Variable A in Cell 24 [Cell 24] + Brusselator Variable B in Cell 24 [Cell 24] => 3 Brusselator Variable A in Cell 24 [Cell 24]
   rate = A_24^2 * B_24 * c
1543. Brusselator Conversion of B to A in Cell 25: 2 Brusselator Variable A in Cell 25 [Cell 25] + Brusselator Variable B in Cell 25 [Cell 25] => 3 Brusselator Variable A in Cell 25 [Cell 25]
   rate = A_25^2 * B_25 * c
1544. Brusselator Conversion of B to A in Cell 26: 2 Brusselator Variable A in Cell 26 [Cell 26] + Brusselator Variable B in Cell 26 [Cell 26] => 3 Brusselator Variable A in Cell 26 [Cell 26]
   rate = A_26^2 * B_26 * c
1545. Brusselator Conversion of B to A in Cell 27: 2 Brusselator Variable A in Cell 27 [Cell 27] + Brusselator Variable B in Cell 27 [Cell 27] => 3 Brusselator Variable A in Cell 27 [Cell 27]
   rate = A_27^2 * B_27 * c
1546. Brusselator Conversion of B to A in Cell 28: 2 Brusselator Variable A in Cell 28 [Cell 28] + Brusselator Variable B in Cell 28 [Cell 28] => 3 Brusselator Variable A in Cell 28 [Cell 28]
   rate = A_28^2 * B_28 * c
1547. Brusselator Conversion of B to A in Cell 29: 2 Brusselator Variable A in Cell 29 [Cell 29] + Brusselator Variable B in Cell 29 [Cell 29] => 3 Brusselator Variable A in Cell 29 [Cell 29]
   rate = A_29^2 * B_29 * c
1548. Brusselator Conversion of B to A in Cell 30: 2 Brusselator Variable A in Cell 30 [Cell 30] + Brusselator Variable B in Cell 30 [Cell 30] => 3 Brusselator Variable A in Cell 30 [Cell 30]
   rate = A_30^2 * B_30 * c